ciglitazone
Danio rerio, Comparative Toxicogenomics Database, MeSH C039671

Effects on cell and tissue processes:
- ciglitazone inhibits the reaction [tris(1,3-dichloro-2-propyl)phosphate results in decreased epiboly involved in gastrulation with mouth forming second], in Blastula (PMID 31385694)
- ciglitazone inhibits the reaction [tris(1,3-dichloro-2-propyl)phosphate results in increased hypomethylation of CpG island], in Blastula (PMID 31385694)
- ciglitazone affects lipid metabolic process, in Blastula (PMID 31385694)
- [ciglitazone affects lipid metabolic process] which results in increased abundance of Acetylcarnitine, in Blastula (PMID 31385694)
- [ciglitazone affects lipid metabolic process] which results in increased abundance of Cytidine Diphosphate Choline, in Blastula (PMID 31385694)
- ciglitazone inhibits the reaction [tris(1,3-dichloro-2-propyl)phosphate affects lipid metabolic process], in Blastula (PMID 31385694)
- ciglitazone inhibits the reaction [[tris(1,3-dichloro-2-propyl)phosphate affects lipid metabolic process] which results in decreased abundance of Cytidine Diphosphate Choline], in Blastula (PMID 31385694)
- tris(1,3-dichloro-2-propyl)phosphate inhibits the reaction [ciglitazone affects lipid metabolic process], in Blastula (PMID 31385694)
- tris(1,3-dichloro-2-propyl)phosphate inhibits the reaction [[ciglitazone affects lipid metabolic process] which results in increased abundance of Cytidine Diphosphate Choline], in Blastula (PMID 31385694)
- ciglitazone inhibits the reaction [triphenyl phosphate results in increased pericardium morphogenesis], in Embryo, Nonmammalian, Pericardium (PMID 29529285)
